A KEGG ortholog group

[Pathways]
* RIG-I-like receptor signaling pathway (map04622)
* Hepatitis B (map05161)
* Viral carcinogenesis (map05203)

[Diseases]
* X-linked syndromic intellectual developmental disorder (H00658)

[Functional classification]
* KEGG Orthology (KO) > Brite Hierarchies > Protein families: genetic information processing > Messenger RNA biogenesis
* KEGG Orthology (KO) > Brite Hierarchies > Protein families: genetic information processing > Spliceosome
* KEGG Orthology (KO) > Brite Hierarchies > Protein families: genetic information processing > Chromosome and associated proteins
* Enzymes > 5. Isomerases > 5.6  Isomerases altering macromolecular conformation > 5.6.2  Enzymes altering nucleic acid conformation > 5.6.2.7  DEAD-box RNA helicase
* Messenger RNA biogenesis > Eukaryotic type > mRNA surveillance and transport factors > Transport factors > eIF4F and regulatory proteins
* Messenger RNA biogenesis > Eukaryotic type > mRNA surveillance and transport factors > mRNA cycle factors > Common to processing body (P body) and stress granule
* Spliceosome > Other splicing related proteins > Spliceosome associated proteins (SAPs) > RNA helicase-like proteins
* Chromosome and associated proteins > Eukaryotic type > Gene silencing > RISC (RNA-induced silencing complex)

This ortholog is ATP-dependent RNA helicase DDX3X.
KEGG ortholog K11594
Symbol: DDX3X, bel
EC: 5.6.2.7

[Genes in model organisms]
* Homo sapiens (human): DDX3X
* Mus musculus (house mouse): D1Pas1, Ddx3x
* Drosophila melanogaster (fruit fly): bel
* Caenorhabditis elegans (nematode): vbh-1, laf-1
* Saccharomyces cerevisiae (budding yeast): DED1, DBP1
* Arabidopsis thaliana (thale cress): AT2G42520, AT3G58510, AT3G58570
* Rattus norvegicus (rat): Ddx3x, Ddx3
* Danio rerio (zebrafish): ddx3xb, ddx3xa
* Schizosaccharomyces pombe (fission yeast): sum3
* Oryza sativa japonica (Japanese rice): OsJ_13017, 4341457, OsJ_23477, 4350856

[Cross-references]
* GO: 0003724

[References]
* Yedavalli VS et al. Requirement of DDX3 DEAD box RNA helicase for HIV-1 Rev-RRE export function. Cell 119:381-92 (2004) doi:10.1016/j.cell.2004.09.029
* Johnstone O et al. Belle is a Drosophila DEAD-box protein required for viability and in the germ line. Dev Biol 277:92-101 (2005) doi:10.1016/j.ydbio.2004.09.009
